KgrB, Fe–S-dependent methyltransferase (MITE MITE0000540; uniprot S1R0N1, genpept ESK61478.1)

Cofactors: SAM, FeS
Fe-S-dependent methyltransferase of the KGR pathway. Methylates the side-chain amine of ornithine-41 (made from Arg41 by KgrD) in thiomorpholine-containing KgrA, with SAM as methyl donor; not radical SAM reaction.

Reaction 1: methylation. N-methylation of the side-chain amine of ornithine-41 in thiomorpholine-containing KgrA
  CCC(C)C(NC(=O)C(CO)NC(=O)C1CCCN1C(=O)C1CCCN1C(=O)C1CSC(CCCN)(NC(=O)CNC(=O)C(CCCCN)NC(=O)C(CCSC)NC(=O)C(CO)NC(=O)C(CC(=O)O)NC(=O)C(NC(=O)C(NC(=O)C(CCC(=O)O)NC(=O)C(CO)NC(=O)C(NC(=O)C(CO)NC(=O)C(NC(=O)C2CCCN2C(=O)C(NC(=O)C(NC(=O)C(CCC(=O)O)NC(=O)C(CC(C)C)NC(=O)C(NC(=O)C(CCC(=O)O)NC(=O)C(NC(=O)C(CCCCN)NC(=O)C(CCCNC(=N)N)NC(=O)C(CCC(=O)O)NC(=O)C(CCSC)NC(=O)C(CCC(=O)O)NC(=O)C(CCC(=O)O)NC(=O)C(NC(=O)C(CCCCN)NC(=O)C(CCC(=O)O)NC(=O)C(NC(=O)C(CC(C)C)NC(=O)C(CCCCN)NC(=O)C(NC(=O)C(CCC(=O)O)NC(=O)C(CCC(=O)O)NC(=O)C(CC(C)C)NC(=O)C(C)NC(=O)C(NC(=O)C(CCC(=O)O)NC(=O)C(N)CCSC)C(C)O)C(C)CC)C(C)CC)C(C)C)C(C)O)C(C)CC)C(C)CC)C(C)C)C(C)O)C(C)C)C(C)CC)C(C)C)C(=O)N1)C(=O)NC(CO)C(=O)NCC(=O)NC(CC(C)C)C(=O)NC(C(=O)NC(CCC(=O)O)C(=O)NC(C(=O)NC(CCC(=O)O)C(=O)NC(CCC(N)=O)C(=O)NC(CC(=O)O)C(=O)NC(CC(C)C)C(=O)O)C(C)CC)C(C)C => CCC(C)C(NC(=O)C(CO)NC(=O)C1CCCN1C(=O)C1CCCN1C(=O)C1CSC(CCCNC)(NC(=O)CNC(=O)C(CCCCN)NC(=O)C(CCSC)NC(=O)C(CO)NC(=O)C(CC(=O)O)NC(=O)C(NC(=O)C(NC(=O)C(CCC(=O)O)NC(=O)C(CO)NC(=O)C(NC(=O)C(CO)NC(=O)C(NC(=O)C2CCCN2C(=O)C(NC(=O)C(NC(=O)C(CCC(=O)O)NC(=O)C(CC(C)C)NC(=O)C(NC(=O)C(CCC(=O)O)NC(=O)C(NC(=O)C(CCCCN)NC(=O)C(CCCNC(=N)N)NC(=O)C(CCC(=O)O)NC(=O)C(CCSC)NC(=O)C(CCC(=O)O)NC(=O)C(CCC(=O)O)NC(=O)C(NC(=O)C(CCCCN)NC(=O)C(CCC(=O)O)NC(=O)C(NC(=O)C(CC(C)C)NC(=O)C(CCCCN)NC(=O)C(NC(=O)C(CCC(=O)O)NC(=O)C(CCC(=O)O)NC(=O)C(CC(C)C)NC(=O)C(C)NC(=O)C(NC(=O)C(CCC(=O)O)NC(=O)C(N)CCSC)C(C)O)C(C)CC)C(C)CC)C(C)C)C(C)O)C(C)CC)C(C)CC)C(C)C)C(C)O)C(C)C)C(C)CC)C(C)C)C(=O)N1)C(=O)NC(CO)C(=O)NCC(=O)NC(CC(C)C)C(=O)NC(C(=O)NC(CCC(=O)O)C(=O)NC(C(=O)NC(CCC(=O)O)C(=O)NC(CCC(N)=O)C(=O)NC(CC(=O)O)C(=O)NC(CC(C)C)C(=O)O)C(C)CC)C(C)C (N-methylornithine- and thiomorpholine-containing KgrA; cleaved to enteropeptin A by KgrE or other proteases) [intermediate]
  reaction SMARTS: [#6:1]-[#6:2]-[#6:3](-[#6:435])-[#6:4](-[#7:84]-[#6:85](=[#8:434])-[#6:86](-[#6:432]-[#8:433])-[#7:87]-[#6:88](=[#8:431])-[#6:89]1-[#6:430]-[#6:429]-[#6:428]-[#7:90]-1-[#6:91](=[#8:427])-[#6:92]1-[#6:426]-[#6:425]-[#6:424]-[#7:93]-1-[#6:94](=[#8:423])-[#6:95]1-[#6:100]-[#16:99]-[#6:98](-[#6:418]-[#6:419]-[#6:420]-[#7:421])(-[#7:101]-[#6:102](=[#8:417])-[#6:103]-[#7:104]-[#6:105](=[#8:416])-[#6:106](-[#6:411]-[#6:412]-[#6:413]-[#6:414]-[#7:415])-[#7:107]-[#6:108](=[#8:410])-[#6:109](-[#6:406]-[#6:407]-[#16:408]-[#6:409])-[#7:110]-[#6:111](=[#8:405])-[#6:112](-[#6:403]-[#8:404])-[#7:113]-[#6:114](=[#8:402])-[#6:115](-[#6:398]-[#6:399](=[#8:401])-[#8:400])-[#7:116]-[#6:117](=[#8:397])-[#6:118](-[#7:122]-[#6:123](=[#8:396])-[#6:124](-[#7:129]-[#6:130](=[#8:395])-[#6:131](-[#6:390]-[#6:391]-[#6:392](=[#8:394])-[#8:393])-[#7:132]-[#6:133](=[#8:389])-[#6:134](-[#6:387]-[#8:388])-[#7:135]-[#6:136](=[#8:386])-[#6:137](-[#7:141]-[#6:142](=[#8:385])-[#6:143](-[#6:383]-[#8:384])-[#7:144]-[#6:145](=[#8:382])-[#6:146](-[#7:150]-[#6:151](=[#8:381])-[#6:152]2-[#6:380]-[#6:379]-[#6:378]-[#7:153]-2-[#6:154](=[#8:377])-[#6:155](-[#7:159]-[#6:160](=[#8:376])-[#6:161](-[#7:166]-[#6:167](=[#8:375])-[#6:168](-[#6:370]-[#6:371]-[#6:372](=[#8:374])-[#8:373])-[#7:169]-[#6:170](=[#8:369])-[#6:171](-[#6:365]-[#6:366](-[#6:368])-[#6:367])-[#7:172]-[#6:173](=[#8:364])-[#6:174](-[#7:179]-[#6:180](=[#8:363])-[#6:181](-[#6:358]-[#6:359]-[#6:360](=[#8:362])-[#8:361])-[#7:182]-[#6:183](=[#8:357])-[#6:184](-[#7:188]-[#6:189](=[#8:356])-[#6:190](-[#6:351]-[#6:352]-[#6:353]-[#6:354]-[#7:355])-[#7:191]-[#6:192](=[#8:350])-[#6:193](-[#6:343]-[#6:344]-[#6:345]-[#7:346]-[#6:347](=[#7:349])-[#7:348])-[#7:194]-[#6:195](=[#8:342])-[#6:196](-[#6:337]-[#6:338]-[#6:339](=[#8:341])-[#8:340])-[#7:197]-[#6:198](=[#8:336])-[#6:199](-[#6:332]-[#6:333]-[#16:334]-[#6:335])-[#7:200]-[#6:201](=[#8:331])-[#6:202](-[#6:326]-[#6:327]-[#6:328](=[#8:330])-[#8:329])-[#7:203]-[#6:204](=[#8:325])-[#6:205](-[#6:320]-[#6:321]-[#6:322](=[#8:324])-[#8:323])-[#7:206]-[#6:207](=[#8:319])-[#6:208](-[#7:212]-[#6:213](=[#8:318])-[#6:214](-[#6:313]-[#6:314]-[#6:315]-[#6:316]-[#7:317])-[#7:215]-[#6:216](=[#8:312])-[#6:217](-[#6:307]-[#6:308]-[#6:309](=[#8:311])-[#8:310])-[#7:218]-[#6:219](=[#8:306])-[#6:220](-[#7:225]-[#6:226](=[#8:305])-[#6:227](-[#6:301]-[#6:302](-[#6:304])-[#6:303])-[#7:228]-[#6:229](=[#8:300])-[#6:230](-[#6:295]-[#6:296]-[#6:297]-[#6:298]-[#7:299])-[#7:231]-[#6:232](=[#8:294])-[#6:233](-[#7:238]-[#6:239](=[#8:293])-[#6:240](-[#6:288]-[#6:289]-[#6:290](=[#8:292])-[#8:291])-[#7:241]-[#6:242](=[#8:287])-[#6:243](-[#6:282]-[#6:283]-[#6:284](=[#8:286])-[#8:285])-[#7:244]-[#6:245](=[#8:281])-[#6:246](-[#6:277]-[#6:278](-[#6:280])-[#6:279])-[#7:247]-[#6:248](=[#8:276])-[#6:249](-[#6:275])-[#7:250]-[#6:251](=[#8:274])-[#6:252](-[#7:256]-[#6:257](=[#8:273])-[#6:258](-[#6:268]-[#6:269]-[#6:270](=[#8:272])-[#8:271])-[#7:259]-[#6:260](=[#8:267])-[#6:261](-[#7:266])-[#6:262]-[#6:263]-[#16:264]-[#6:265])-[#6:253](-[#6:255])-[#8:254])-[#6:234](-[#6:237])-[#6:235]-[#6:236])-[#6:221](-[#6:224])-[#6:222]-[#6:223])-[#6:209](-[#6:211])-[#6:210])-[#6:185](-[#6:187])-[#8:186])-[#6:175](-[#6:178])-[#6:176]-[#6:177])-[#6:162](-[#6:165])-[#6:163]-[#6:164])-[#6:156](-[#6:158])-[#6:157])-[#6:147](-[#6:149])-[#8:148])-[#6:138](-[#6:140])-[#6:139])-[#6:125](-[#6:128])-[#6:126]-[#6:127])-[#6:119](-[#6:121])-[#6:120])-[#6:97](=[#8:422])-[#7:96]-1)-[#6:5](=[#8:83])-[#7:6]-[#6:7](-[#6:81]-[#8:82])-[#6:8](=[#8:80])-[#7:9]-[#6:10]-[#6:11](=[#8:79])-[#7:12]-[#6:13](-[#6:75]-[#6:76](-[#6:78])-[#6:77])-[#6:14](=[#8:74])-[#7:15]-[#6:16](-[#6:20](=[#8:73])-[#7:21]-[#6:22](-[#6:68]-[#6:69]-[#6:70](=[#8:72])-[#8:71])-[#6:23](=[#8:67])-[#7:24]-[#6:25](-[#6:30](=[#8:66])-[#7:31]-[#6:32](-[#6:61]-[#6:62]-[#6:63](=[#8:65])-[#8:64])-[#6:33](=[#8:60])-[#7:34]-[#6:35](-[#6:55]-[#6:56]-[#6:57](-[#7:59])=[#8:58])-[#6:36](=[#8:54])-[#7:37]-[#6:38](-[#6:50]-[#6:51](=[#8:53])-[#8:52])-[#6:39](=[#8:49])-[#7:40]-[#6:41](-[#6:45]-[#6:46](-[#6:48])-[#6:47])-[#6:42](=[#8:44])-[#8:43])-[#6:26](-[#6:29])-[#6:27]-[#6:28])-[#6:17](-[#6:19])-[#6:18]>>[#6:1]-[#6:2]-[#6:3](-[#6:435])-[#6:4](-[#7:84]-[#6:85](=[#8:434])-[#6:86](-[#6:432]-[#8:433])-[#7:87]-[#6:88](=[#8:431])-[#6:89]1-[#6:430]-[#6:429]-[#6:428]-[#7:90]-1-[#6:91](=[#8:427])-[#6:92]1-[#6:426]-[#6:425]-[#6:424]-[#7:93]-1-[#6:94](=[#8:423])-[#6:95]1-[#6:100]-[#16:99]-[#6:98](-[#6:418]-[#6:419]-[#6:420]-[#7:421]-[#6])(-[#7:101]-[#6:102](=[#8:417])-[#6:103]-[#7:104]-[#6:105](=[#8:416])-[#6:106](-[#6:411]-[#6:412]-[#6:413]-[#6:414]-[#7:415])-[#7:107]-[#6:108](=[#8:410])-[#6:109](-[#6:406]-[#6:407]-[#16:408]-[#6:409])-[#7:110]-[#6:111](=[#8:405])-[#6:112](-[#6:403]-[#8:404])-[#7:113]-[#6:114](=[#8:402])-[#6:115](-[#6:398]-[#6:399](=[#8:401])-[#8:400])-[#7:116]-[#6:117](=[#8:397])-[#6:118](-[#7:122]-[#6:123](=[#8:396])-[#6:124](-[#7:129]-[#6:130](=[#8:395])-[#6:131](-[#6:390]-[#6:391]-[#6:392](=[#8:394])-[#8:393])-[#7:132]-[#6:133](=[#8:389])-[#6:134](-[#6:387]-[#8:388])-[#7:135]-[#6:136](=[#8:386])-[#6:137](-[#7:141]-[#6:142](=[#8:385])-[#6:143](-[#6:383]-[#8:384])-[#7:144]-[#6:145](=[#8:382])-[#6:146](-[#7:150]-[#6:151](=[#8:381])-[#6:152]2-[#6:380]-[#6:379]-[#6:378]-[#7:153]-2-[#6:154](=[#8:377])-[#6:155](-[#7:159]-[#6:160](=[#8:376])-[#6:161](-[#7:166]-[#6:167](=[#8:375])-[#6:168](-[#6:370]-[#6:371]-[#6:372](=[#8:374])-[#8:373])-[#7:169]-[#6:170](=[#8:369])-[#6:171](-[#6:365]-[#6:366](-[#6:367])-[#6:368])-[#7:172]-[#6:173](=[#8:364])-[#6:174](-[#7:179]-[#6:180](=[#8:363])-[#6:181](-[#6:358]-[#6:359]-[#6:360](=[#8:362])-[#8:361])-[#7:182]-[#6:183](=[#8:357])-[#6:184](-[#7:188]-[#6:189](=[#8:356])-[#6:190](-[#6:351]-[#6:352]-[#6:353]-[#6:354]-[#7:355])-[#7:191]-[#6:192](=[#8:350])-[#6:193](-[#6:343]-[#6:344]-[#6:345]-[#7:346]-[#6:347](=[#7:349])-[#7:348])-[#7:194]-[#6:195](=[#8:342])-[#6:196](-[#6:337]-[#6:338]-[#6:339](=[#8:341])-[#8:340])-[#7:197]-[#6:198](=[#8:336])-[#6:199](-[#6:332]-[#6:333]-[#16:334]-[#6:335])-[#7:200]-[#6:201](=[#8:331])-[#6:202](-[#6:326]-[#6:327]-[#6:328](=[#8:330])-[#8:329])-[#7:203]-[#6:204](=[#8:325])-[#6:205](-[#6:320]-[#6:321]-[#6:322](=[#8:324])-[#8:323])-[#7:206]-[#6:207](=[#8:319])-[#6:208](-[#7:212]-[#6:213](=[#8:318])-[#6:214](-[#6:313]-[#6:314]-[#6:315]-[#6:316]-[#7:317])-[#7:215]-[#6:216](=[#8:312])-[#6:217](-[#6:307]-[#6:308]-[#6:309](=[#8:311])-[#8:310])-[#7:218]-[#6:219](=[#8:306])-[#6:220](-[#7:225]-[#6:226](=[#8:305])-[#6:227](-[#6:301]-[#6:302](-[#6:303])-[#6:304])-[#7:228]-[#6:229](=[#8:300])-[#6:230](-[#6:295]-[#6:296]-[#6:297]-[#6:298]-[#7:299])-[#7:231]-[#6:232](=[#8:294])-[#6:233](-[#7:238]-[#6:239](=[#8:293])-[#6:240](-[#6:288]-[#6:289]-[#6:290](=[#8:292])-[#8:291])-[#7:241]-[#6:242](=[#8:287])-[#6:243](-[#6:282]-[#6:283]-[#6:284](=[#8:286])-[#8:285])-[#7:244]-[#6:245](=[#8:281])-[#6:246](-[#6:277]-[#6:278](-[#6:279])-[#6:280])-[#7:247]-[#6:248](=[#8:276])-[#6:249](-[#6:275])-[#7:250]-[#6:251](=[#8:274])-[#6:252](-[#7:256]-[#6:257](=[#8:273])-[#6:258](-[#6:268]-[#6:269]-[#6:270](=[#8:272])-[#8:271])-[#7:259]-[#6:260](=[#8:267])-[#6:261](-[#7:266])-[#6:262]-[#6:263]-[#16:264]-[#6:265])-[#6:253](-[#6:255])-[#8:254])-[#6:234](-[#6:237])-[#6:235]-[#6:236])-[#6:221](-[#6:224])-[#6:222]-[#6:223])-[#6:209](-[#6:210])-[#6:211])-[#6:185](-[#6:187])-[#8:186])-[#6:175](-[#6:178])-[#6:176]-[#6:177])-[#6:162](-[#6:165])-[#6:163]-[#6:164])-[#6:156](-[#6:157])-[#6:158])-[#6:147](-[#6:149])-[#8:148])-[#6:138](-[#6:139])-[#6:140])-[#6:125](-[#6:128])-[#6:126]-[#6:127])-[#6:119](-[#6:120])-[#6:121])-[#6:97](=[#8:422])-[#7:96]-1)-[#6:5](=[#8:83])-[#7:6]-[#6:7](-[#6:81]-[#8:82])-[#6:8](=[#8:80])-[#7:9]-[#6:10]-[#6:11](=[#8:79])-[#7:12]-[#6:13](-[#6:75]-[#6:76](-[#6:77])-[#6:78])-[#6:14](=[#8:74])-[#7:15]-[#6:16](-[#6:20](=[#8:73])-[#7:21]-[#6:22](-[#6:68]-[#6:69]-[#6:70](=[#8:72])-[#8:71])-[#6:23](=[#8:67])-[#7:24]-[#6:25](-[#6:30](=[#8:66])-[#7:31]-[#6:32](-[#6:61]-[#6:62]-[#6:63](=[#8:65])-[#8:64])-[#6:33](=[#8:60])-[#7:34]-[#6:35](-[#6:55]-[#6:56]-[#6:57](-[#7:59])=[#8:58])-[#6:36](=[#8:54])-[#7:37]-[#6:38](-[#6:50]-[#6:51](=[#8:53])-[#8:52])-[#6:39](=[#8:49])-[#7:40]-[#6:41](-[#6:45]-[#6:46](-[#6:47])-[#6:48])-[#6:42](=[#8:44])-[#8:43])-[#6:26](-[#6:29])-[#6:27]-[#6:28])-[#6:17](-[#6:18])-[#6:19]
  evidence: In vitro assay; doi:10.1038/s41557-022-01063-3

References: doi:10.1038/s41557-022-01063-3